Cellular signaling pathways through which NELL-1 works
Neural EGF-like protein 1 (NELL-1): Signaling crosstalk in mesenchymal stem cells and applications in regenerative medicine. Mikhail Pakvasa, et al. Genes Dis. 2017 Sep;4(3):127-137. PMC5737940, F2

Cellular signaling pathways through which NELL-1 works. These pathways include the canonical Wnt pathway, HH and the MAPK pathway. Not included in the figure is the BMP pathway. NELL-1 binding to Intergrinβ1 increases β-catenin nuclear localization, which increases transcription of Runx2 and Osterix. NELL-1 can activate ERK1/2 and JNK which phosphorylate and activate Runx2. NELL-1 also increases the levels of Gli1 which increases expression of Runx2 and Osterix. Runx2 activates expression of NELL-1, while Osterix inhibits expression of NELL-1.

Text mining of the figure suggests these Homo sapiens genes: NELL1, GLI3, GLI2, APC, GSK3B, SMO, CTNNB1, GLI1, RUNX2, LRP6, LRP5
